Reaction: 3-(indol-3-yl)pyruvate carboxy-lyase [(2-indol-3-yl)acetaldehyde-forming]
KEGG reaction R01974

Equation:
Indolepyruvate <=> Indole-3-acetaldehyde + CO2

Compounds:
* CO2 (C00011, CO2)
* Indolepyruvate (C00331, C11H9NO3)
* Indole-3-acetaldehyde (C00637, C10H9NO)

Substrate-product pairs:
* Indolepyruvate / Indole-3-acetaldehyde (RC00506)

Pathways:
* Tryptophan metabolism (map00380)
* Metabolic pathways (map01100)

Enzymes:
* phenylpyruvate decarboxylase (EC 4.1.1.43)
* indolepyruvate decarboxylase (EC 4.1.1.74)

Orthologs:
* indolepyruvate decarboxylase (ipdC, K04103)

Cross-references:
* RHEA: 18020
